Relations of Homo sapiens HTR1A in PhosphoSitePlus, through Pathway Commons

HTR1A has its phosphorylation controlled by CDK5 [PMID 30712943].